Pathway figure: Intra-Tumoral Heterogeneity in Metastatic Potential and Survival Signaling between Iso-Clonal HCT116 and HCT116b Human Colon Carcinoma Cell Lines
Paper: Intra-Tumoral Heterogeneity in Metastatic Potential and Survival Signaling between Iso-Clonal HCT116 and HCT116b Human Colon Carcinoma Cell Lines. Sanjib Chowdhury, et al. PLoS One. 2013;8(4):e60299. PMC3613369, Figure 3
Possible Homo sapiens genes, matched automatically to the figure's text: VIM, MMP1, FGF19, FGF8, AKAP12, FASLG, AQP1, RGS4, CUX1, MAFB, PTGER2, CD36, COLEC12, CCND2, BEX4, CBR1, CPA4, NTRK2, EPB41L3, ZEB1, DKK1, SERPINE1, EFS, FN1

Caption: The molecules highlighted in green are upregulated in the highly metastatic HCT116 cells and downregulated in poorly metastatic iso-clonal HCT116b cells. The molecules marked in red are upregulated in HCT116b cells compared to HCT116 cells.
